Data on one enzyme class from the literature (BRENDA)
Reaction: cobalt-sirohydrochlorin + 2 H+ = sirohydrochlorin + Co2+
Natural substrates and products in Desulfovibrio vulgaris: CbiKC is likely to be the enzyme associated with cytoplasmic cobalamin biosynthesis [Lobo 2008]; CbiKP is periplasmic located and possibly associated with an iron transport system [Lobo 2008]; sirohydrochlorin + Co2+ -> cobalt-sirohydrochlorin + 2 H+ (a step involved in the vitamin B12 biosynthesis) [Lobo 2008]; sirohydrochlorin + Fe2+ -> iron-sirohydrochlorin + 2 H+ [Lobo 2008]
Substrates and products in Desulfovibrio vulgaris: ATP + sirohydrochlorin + Co2+ -> ADP + phosphate + Co(II)-sirohydrochlorin + H+ [Lobo 2008]; ATP + sirohydrochlorin + Fe2+ -> ADP + phosphate + Fe(II)-sirohydrochlorin + H+ [Lobo 2008]; sirohydrochlorin + Co2+ -> cobalt-sirohydrochlorin + 2 H+ (both CbiKP and DELTA28CbiKP insert cobalt and iron into sirohydrochlorin with specific activity with iron lower than that measured with cobalt) [Lobo 2008]; sirohydrochlorin + Co2+ -> cobalt-sirohydrochlorin + 2 H+ (the enzyme inserts cobalt and iron into sirohydrochlorin with specific activity with iron lower than that measured with cobalt) [Lobo 2008]; sirohydrochlorin + Fe2+ -> iron-sirohydrochlorin + 2 H+ (both CbiKP and DELTA28CbiKP insert cobalt and iron into sirohydrochlorin with specific activity with iron lower than that measured with cobalt) [Lobo 2008]; sirohydrochlorin + Fe2+ -> iron-sirohydrochlorin + 2 H+ (the enzyme inserts cobalt and iron into sirohydrochlorin with specific activity with iron lower than that measured with cobalt) [Lobo 2008]; sirohydrochlorin + Co2+ -> cobalt-sirohydrochlorin + H+ [Romao 2011]
Cofactors in Desulfovibrio vulgaris: heme (heme b prosthetic group) [Lobo 2008]; heme (heme b) [Romao 2011]
Specific activity in Desulfovibrio vulgaris: 0.0015 µmol/min/mg (purified recombinant CbiKc, with Fe2+) [Lobo 2008]; 0.004 µmol/min/mg (purified recombinant CbiKc, with Co2+) [Lobo 2008]; 1.5 µmol/min/mg (substrate Fe2+, pH 8.0) [Lobo 2008]; 4 µmol/min/mg (substrate Co2+, pH 8.0) [Lobo 2008]; 13 µmol/min/mg (substrate Fe2+, pH 8.0) [Lobo 2008]; 22 µmol/min/mg (substrate Co2+, pH 8.0) [Lobo 2008]
Function in Desulfovibrio vulgaris: physiological function (residues His154 and His216 are essential for metal-chelation of sirohydrochlorin. The tetrameric form of the protein is stabilized by residues Arg54 and Glu76, which form hydrogen bonds between two subunits. His96 is responsible for the binding of two heme groups within the main central cavity of the tetramer. CbiKP binds two additional heme groups through interaction with His103) [Lobo 2017]
Localisation in Desulfovibrio vulgaris: cytoplasm (enzyme may be involved in cytoplasmic cobalamin biosynthesis) [Lobo 2008]; cytoplasm (CbiKc, the isozyme lacks an N-terminal transit peptide) [Lobo 2008]; periplasm [Lobo 2008, Romao 2011, Lobo 2017]; periplasm (CbiKp) [Lobo 2008]
Post-translational modification in Desulfovibrio vulgaris: enzyme lacks a signal peptide [Lobo 2008]; proteolytic modification (processing of 28 amino acid signal peptide) [Lobo 2008]; proteolytic modification (sequence contains a 28 amino acid N-terminal signal peptide) [Lobo 2017]
Variants in Desulfovibrio vulgaris: CbiKc gene is able to complement an Escherichia coli cysG mutant [Lobo 2008]; CbiKp gene is able to complement an Escherichia coli cysG mutant [Lobo 2008]; construction of a truncated DVU0650 protein that starts at amino acid 29, resulting in mutant DELTA28DVU0650. A truncated protein that lacks the signal peptide is also produced, named DELTA28CbiKP [Lobo 2008]; E184L (mutation in metal binding site, about 3fold increase in activity) [Lobo 2017]; E184L/H216L (mutation in metal binding site, strong decrease in activity) [Lobo 2017]; H154L (mutation in metal binding site. Mutant has negligible activity) [Lobo 2017]; H154L/E184L (mutation in metal binding site, negligible activity) [Lobo 2017]; H154L/E184L/H216L (mutation in metal binding site. Mutant has negligible activity) [Lobo 2017]; H154L/H216L (mutation in metal binding site. Mutant has negligible activity) [Lobo 2017]; H216L (mutation in metal binding site. Mutant has negligible activity) [Lobo 2017]
Subunits in Desulfovibrio vulgaris: x * 31000, recombinant enzyme, SDS-PAGE [Lobo 2008]; x * 28000, SDS-PAGE and calculated, mature protein [Lobo 2008]; x * 31000, PAGE and calculated, mature protein [Lobo 2008]; tetramer (x-ray crystallography) [Romao 2011]
Molecular weight in Desulfovibrio vulgaris: 28000 Da (x * 28000, SDS-PAGE and calculated, mature protein) [Lobo 2008]; 31000 Da (x * 31000, recombinant enzyme, SDS-PAGE) [Lobo 2008]; 31000 Da (x * 31000, PAGE and calculated, mature protein) [Lobo 2008]
Crystal structure in Desulfovibrio vulgaris: hanging drop vapor diffusion method, using 100 mM Tris-HCl. pH 8.5, containing 2.0 M ammonium sulfate [Romao 2011]; in complex with cobalt and sirohydrochlorin, to 1.7 A resolution [Lobo 2017]
Cloning in Desulfovibrio vulgaris: expression in Escherichia coli [Lobo 2008, Lobo 2017]; gene DVU0650, DNA and amino acid sequence determination and analysis, expression of wild-type enzyme and mutant DELTA28DVU0650 in Escherichia coli as His-tagged proteins, complementation of Escherichia coli cysG mutant strain by DELTA28CbiKP [Lobo 2008]; gene DVU1365, DNA and amino acid sequence determination and analysis, expression of wild-type enzyme in Escherichia coli as His-tagged protein, complementation of Escherichia coli cysG mutant strain by CbiKC [Lobo 2008]
Purification in Desulfovibrio vulgaris: recombinant His-tagged wild-type isozyme and mutant DELTA28DVU0650 from Escherichia coli by nickel affinity chromatography, dialysis, anion exchange chromatography and gel filtration [Lobo 2008]; recombinant His-tagged wild-type isozyme from Escherichia coli by nickel affinity chromatography, dialysis, anion exchange chromatography and gel filtration [Lobo 2008]
Natural substrates and products in Methanosarcina barkeri: sirohydrochlorin + Co2+ -> cobalt-sirohydrochlorin + H+ (cobalamin biosynthetic pathway) [Brindley 2003]; sirohydrochlorin + Fe2+ -> siroheme + H+ (CbiXS can act as a ferrochelatase in the biosynthesis of siroheme in vivo) [Brindley 2003]
Substrates and products in Methanosarcina barkeri: precorrin-2 is no substrate [Brindley 2003]; sirohydrochlorin + Co2+ -> cobalt-sirohydrochlorin + H+ [Brindley 2003]; sirohydrochlorin + Co2+ -> cobalt-sirohydrochlorin + 2 H+ [Pisarchik 2007]
Metals and ions in Methanosarcina barkeri: Co2+ (insertion of cobalt into sirohydrochlorin) [Brindley 2003]; Fe2+ (able to chelate) [Brindley 2003]
KM in Methanosarcina barkeri: 0.00043 mM for sirohydrochlorin (mutant M51) [Pisarchik 2007]; 0.00062 mM for sirohydrochlorin (wild type protein) [Pisarchik 2007]
Specific activity in Methanosarcina barkeri: 0.122 µmol/min/mg [Brindley 2003]; 0.0056 µmol/min/mg (His-tagged protein of mutant M508) [Pisarchik 2007]; 0.007 µmol/min/mg (His-tagged protein of mutant M518) [Pisarchik 2007]; 0.0075 µmol/min/mg (His-tagged protein of mutant M54) [Pisarchik 2007]; 0.01098 µmol/min/mg (His-tagged protein of mutant M136) [Pisarchik 2007]; 0.0135 µmol/min/mg (His-tagged protein of mutant M507) [Pisarchik 2007]; 0.0155 µmol/min/mg (His-tagged protein of mutant M519) [Pisarchik 2007]; 0.0164 µmol/min/mg (His-tagged protein of mutant M10) [Pisarchik 2007]; 0.0255 µmol/min/mg (His-tagged protein of mutant M510) [Pisarchik 2007]; 0.0272 µmol/min/mg (His-tagged protein of mutant M51) [Pisarchik 2007]; 0.0938 µmol/min/mg (His-tagged protein of mutant M200) [Pisarchik 2007]; 0.1197 µmol/min/mg (His-tagged wild type protein) [Pisarchik 2007]
Variants in Methanosarcina barkeri: H12A (wild type enzyme) [Pisarchik 2007]; H192A (double mutation in M51 mutant) [Pisarchik 2007]; H192A (double mutation in M518 mutant) [Pisarchik 2007]; H78A (double mutation in M51 mutant) [Pisarchik 2007]; H78A (wild type enzyme) [Pisarchik 2007]
Molecular weight in Methanosarcina barkeri: 14000 Da (gene-predicted molecular mass) [Brindley 2003]; 15000 Da (SDS-PAGE) [Brindley 2003]; 40000 Da (gel filtration) [Brindley 2003]; 14300 Da (SDS-PAGE, His-tagged protein of mutant M76) [Pisarchik 2007]; 14900 Da (SDS-PAGE, His-tagged wild type protein) [Pisarchik 2007]; 17200 Da (SDS-PAGE, His-tagged protein of mutant M200) [Pisarchik 2007]; 17500 Da (SDS-PAGE, His-tagged protein of mutant M54) [Pisarchik 2007]; 17800 Da (SDS-PAGE, His-tagged protein of mutant M136) [Pisarchik 2007]; 18400 Da (SDS-PAGE, His-tagged protein of mutant M150) [Pisarchik 2007]; 18600 Da (SDS-PAGE, His-tagged protein of mutant M10) [Pisarchik 2007]; 18700 Da (SDS-PAGE, His-tagged protein of mutant M508) [Pisarchik 2007]; 20100 Da (SDS-PAGE, His-tagged protein of mutant M507) [Pisarchik 2007]; 25300 Da (SDS-PAGE, His-tagged protein of mutant M518) [Pisarchik 2007]; 27000 Da (SDS-PAGE, His-tagged protein of mutant M51) [Pisarchik 2007]
Crystal structure in Methanosarcina barkeri: using the sitting drop vapor diffusion technique in 96-well plates, in two different crystal forms consisting of a central mixed b-sheet flanked by four alpha helices [Pisarchik 2007]
Cloning in Methanosarcina barkeri: overproduced in Escherichia coli [Brindley 2003]; overexpression in siroheme deficient Escherichia coli after random in vitro gene sequence rearrangements in order to screen the generated library for Escherichia coli cells that are able to insert both cobalt and to a lesser extend iron into its tetrapyrrole substrate sirohydrochlorin [Pisarchik 2007]
Purification in Methanosarcina barkeri: by using metal chelate affinity chromatography [Pisarchik 2007]
Natural substrates and products in Priestia megaterium: sirohydrochlorin + Co2+ -> cobaltsirohydrochlorin + H+ (cobalamin biosynthesis) [Leech 2002, Raux 2000]; sirohydrochlorin + Co2+ -> cobalt-sirohydrochlorin + H+ (biosynthesis of vitamin B12) [Leech 2003]; sirohydrochlorin + Co2+ -> cobalt-sirohydrochlorin + H+ [Moore 2014]
Substrates and products in Priestia megaterium: sirohydrochlorin + Co2+ -> cobaltsirohydrochlorin + H+ [Leech 2002, Raux 2000]; sirohydrochlorin + Co2+ -> cobalt-sirohydrochlorin + H+ [Leech 2003]
Metals and ions in Priestia megaterium: Fe2+ (iron-sulfur center) [Leech 2003]
Specific activity in Priestia megaterium: 1.4 µmol/min/mg (CbiX6H, overproduced in Escherichia coli) [Leech 2003]
Expression in Priestia megaterium: down-regulated (10 nM exogenous cobalt decreases the levels of the enzyme 13fold) [Moore 2014]
Variants in Priestia megaterium: C259S (site-directed mutagenesis) [Leech 2003]; C262S (site-directed mutagenesis) [Leech 2003]; M257L (site-directed mutagenesis) [Leech 2003]
Molecular weight in Priestia megaterium: 35000 Da (SDS-PAGE) [Leech 2003]
Cloning in Priestia megaterium: cloned and overexpressed in Escherichia coli and Bacillus megaterium [Leech 2003]
Purification in Priestia megaterium: purified anearobically [Leech 2002]
Natural substrates and products in Methanobacter thermoautotrophicum: sirohydrochlorin + Co2+ -> cobalt-sirohydrochlorin + H+ (cobalamin biosynthetic pathway) [Brindley 2003]; sirohydrochlorin + Fe2+ -> siroheme + H+ (CbiXS can act as a ferrochelatase in the biosynthesis of siroheme in vivo) [Brindley 2003]
Substrates and products in Methanobacter thermoautotrophicum: precorrin-2 is no substrate [Brindley 2003]; sirohydrochlorin + Co2+ -> cobalt-sirohydrochlorin + H+ [Brindley 2003]
Metals and ions in Methanobacter thermoautotrophicum: Co2+ (insertion of cobalt into sirohydrochlorin) [Brindley 2003]; Fe2+ (able to chelate) [Brindley 2003]; Ni2+ (able to chelate nickel) [Brindley 2003]
Specific activity in Methanobacter thermoautotrophicum: 0.018 µmol/min/mg [Brindley 2003]; 0.06 µmol/min/mg (specific activity to chelate nickel) [Brindley 2003]
Molecular weight in Methanobacter thermoautotrophicum: 14000 Da (gene-predicted molecular mass) [Brindley 2003]; 17000 Da (SDS-PAGE) [Brindley 2003]; 40000 Da (gel filtration) [Brindley 2003]
Cloning in Methanobacter thermoautotrophicum: overproduced in Escherichia coli [Brindley 2003]
Natural substrates and products in Salmonella enterica subsp. enterica serovar Typhimurium: sirohydrochlorin + Co2+ -> cobalt-sirohydrochlorin + H+ (cobalamin branched biosynthetic pathway) [Schubert 1999]; precorrin-2 + Co2+ -> Co-precorrin-2 + H+ (tetrapyrrole biosynthesis, formation of tetrapyrrole cofactors) [Schubert 2002]; sirohydrochlorin + Co2+ -> cobaltsirohydrochlorin + H+ (cobalamin biosynthesis, oxygen-independent route, CbiK is a biglobal enzyme containing 2 a/b domains, which generate an active site with a deep rectangular cleft at their interface) [Raux 2000]; sirohydrochlorin + Co2+ -> cobalt-sirohydrochlorin + H+ (cobalamin and siroheme biosynthesis,cbiK is able to substitute for cysG) [Raux 1997]
Substrates and products in Salmonella enterica subsp. enterica serovar Typhimurium: precorrin-2 + Co2+ -> cobalt-precorrin-2 + H+ [Schubert 1999]; sirohydrochlorin + Co2+ -> cobalt-sirohydrochlorin + H+ [Schubert 1999, Raux 1997]; precorrin-2 + Co2+ -> Co-precorrin-2 + H+ [Schubert 2002]; sirohydrochlorin + Co2+ -> cobaltsirohydrochlorin + H+ [Raux 2000]
Metals and ions in Salmonella enterica subsp. enterica serovar Typhimurium: Co2+ (incorporates Co2+ over Fe2+) [Schubert 2002]
Variants in Salmonella enterica subsp. enterica serovar Typhimurium: H145A/H207A (site-directed mutagenesis) [Schubert 1999]
Crystal structure in Salmonella enterica subsp. enterica serovar Typhimurium: hexagonal crystals are grown using the hanging-drop method, crystals are in space group P6(3)22 with cell dimensions a = b = 128.08 A, c = 85.44 A [Schubert 1999]
Cloning in Salmonella enterica subsp. enterica serovar Typhimurium: overexpressed in Escherichia coli BL21(DE3)pLys cells by cloning the gene into pET14b [Schubert 1999]; cloned and overexpressed [Raux 2000]; expressed in Escherichia coli [Raux 1997]
Substrates and products in Archaeoglobus fulgidus: sirohydrochlorin + Co2+ -> cobalt-sirohydrochlorin + 2 H+ [Yin 2006]; sirohydrochlorin + Co2+ -> cobalt-sirohydrochlorin + H+ [Romao 2011]
Cofactors in Archaeoglobus fulgidus: heme (heme b) [Romao 2011]
Specific activity in Archaeoglobus fulgidus: 0.004 µmol/min/mg (non His-tagged protein) [Yin 2006]; 0.017 µmol/min/mg (His-tagged protein) [Yin 2006]
Localisation in Archaeoglobus fulgidus: periplasm [Romao 2011]
Subunits in Archaeoglobus fulgidus: tetramer [Romao 2011]
Crystal structure in Archaeoglobus fulgidus: using the sitting drop vapor diffusion technique in 96-well plates, in two different crystal forms consisting of a central mixed b-sheet flanked by four alpha helices [Yin 2006]
Cloning in Archaeoglobus fulgidus: overexpression in Escherichia coli as non His-tagged protein, as His-tagged protein fusion protein and as selenomethionine-substituted protein [Yin 2006]
Purification in Archaeoglobus fulgidus: by using a metal chelating affinity column charged with Ni2+ or a chelating Sepharose-column charged with Co2+ [Yin 2006]
Natural substrates and products in Synechocystis sp.: sirohydrochlorin + Co2+ -> cobalt-sirohydrochlorin + H+ (biosynthesis of vitamin B12) [Leech 2003]
Substrates and products in Synechocystis sp.: sirohydrochlorin + Co2+ -> cobalt-sirohydrochlorin + H+ [Leech 2003]
Metals and ions in Synechocystis sp.: Fe2+ (iron-sulfur center) [Leech 2003]
Specific activity in Synechocystis sp.: 0.08 µmol/min/mg (overproduced in Escherichia coli) [Leech 2003]
Molecular weight in Synechocystis sp.: 38000 Da (SDS-PAGE) [Leech 2003]
Cloning in Synechocystis sp.: overexpressed in Escherichia coli [Leech 2003]
Natural substrates and products in Paracoccus pantotrophus: cobalt-sirohydrochlorin + H+ -> sirohydrochlorin + Co2+ [Bali 2014]
Variants in Paracoccus pantotrophus: H127A (inactive) [Bali 2014]; H187A (inactive) [Bali 2014]
Subunits in Paracoccus pantotrophus: x * 23000, SDS-PAGE [Bali 2014]
Molecular weight in Paracoccus pantotrophus: 23000 Da (x * 23000, SDS-PAGE) [Bali 2014]
Cloning in Paracoccus pantotrophus: expressed in Escherichia coli BL21 codonplus (RIPL) cells [Bali 2014]
Purification in Paracoccus pantotrophus: Ni-Sepharose column chromatography [Bali 2014]
Natural substrates and products in Brucella melitensis: sirohydrochlorin + Co2+ -> cobalt-sirohydrochlorin + 2 H+ (involved in the formation of a octahedrally co-ordinated cobalt ion. In the oxygen-dependent cobalamin, i.e. vitamin B12, biosynthetic pathway, cobalt is inserted into a ring-contracted tetrapyrrole called hydrogenobyrinic acid a,c-diamide, HBAD, by a cobaltochelatase that is constituted by three subunits, CobN, CobS and CobT) [Lundqvist 2009]
Subunits in Brucella melitensis: the molecules are arranged in a two-tiered ring structure with the six subunits in each ring organized as a trimer of dimers, subunits CobS and CobT form a chaperone-like complex. Homology modelling of subunit CobS, overview [Lundqvist 2009]; oligomer (x * 137000, subunit CobN, + x * 37000, subunit CobS, + x * 71000, subunit CobT) [Lundqvist 2009]
Molecular weight in Brucella melitensis: 37000 Da (x * 137000, subunit CobN, + x * 37000, subunit CobS, + x * 71000, subunit CobT) [Lundqvist 2009]; 71000 Da (x * 137000, subunit CobN, + x * 37000, subunit CobS, + x * 71000, subunit CobT) [Lundqvist 2009]; 137000 Da (x * 137000, subunit CobN, + x * 37000, subunit CobS, + x * 71000, subunit CobT) [Lundqvist 2009]
Cloning in Brucella melitensis: genes cobN, cobS and cobT, DNA and amino acid sequence determination and analysis, overexpression in Escherichia coli strain BL21(DE3) [Lundqvist 2009]
Natural substrates and products in Desulfovibrio vulgaris Hildenborough: CbiKC is likely to be the enzyme associated with cytoplasmic cobalamin biosynthesis [Lobo 2008]; CbiKP is periplasmic located and possibly associated with an iron transport system [Lobo 2008]; sirohydrochlorin + Co2+ -> cobalt-sirohydrochlorin + 2 H+ (a step involved in the vitamin B12 biosynthesis) [Lobo 2008]
Substrates and products in Desulfovibrio vulgaris Hildenborough: ATP + sirohydrochlorin + Co2+ -> ADP + phosphate + Co(II)-sirohydrochlorin + H+ [Lobo 2008]; ATP + sirohydrochlorin + Fe2+ -> ADP + phosphate + Fe(II)-sirohydrochlorin + H+ [Lobo 2008]; sirohydrochlorin + Co2+ -> cobalt-sirohydrochlorin + 2 H+ (the enzyme inserts cobalt and iron into sirohydrochlorin with specific activity with iron lower than that measured with cobalt) [Lobo 2008]; sirohydrochlorin + Co2+ -> cobalt-sirohydrochlorin + 2 H+ (both CbiKP and DELTA28CbiKP insert cobalt and iron into sirohydrochlorin with specific activity with iron lower than that measured with cobalt) [Lobo 2008]
Natural substrates and products in Pseudomonas aeruginosa: sirohydrochlorin + Co2+ -> cobaltsirohydrochlorin + H+ (cobalamin biosynthesis, oxygen-independent pathway) [Raux 2000]
Substrates and products in Pseudomonas aeruginosa: precorrin-2 + Co2+ -> Co-precorrin-2 + H+ [Raux 2000]; sirohydrochlorin + Co2+ -> cobaltsirohydrochlorin + H+ [Raux 2000]
Oxidation stability in Pseudomonas aeruginosa: requires molecular oxygen [Raux 2000]
Natural substrates and products in Clostridioides difficile: sirohydrochlorin + Co2+ -> cobaltsirohydrochlorin + H+ (cobalamin biosynthesis) [Raux 2000]
Substrates and products in Clostridioides difficile: CbiK fused together with CbiL as a multifunctional protein [Raux 2000]; sirohydrochlorin + Co2+ -> cobaltsirohydrochlorin + H+ [Raux 2000]
Natural substrates and products in Paracoccus denitrificans: cobalt-sirohydrochlorin + H+ -> sirohydrochlorin + Co2+ [Bali 2014]
Function in Paracoccus denitrificans: malfunction (a cbiX-deficient mutant is unable to respire anaerobically on nitrate) [Bali 2014]
Natural substrates and products in Methanosarcina barkeri Fusaro / DSM 804: sirohydrochlorin + Co2+ -> cobalt-sirohydrochlorin + H+ (cobalamin biosynthetic pathway) [Brindley 2003]; sirohydrochlorin + Fe2+ -> siroheme + H+ (CbiXS can act as a ferrochelatase in the biosynthesis of siroheme in vivo) [Brindley 2003]
Substrates and products in Methanosarcina barkeri Fusaro / DSM 804: precorrin-2 is no substrate [Brindley 2003]; sirohydrochlorin + Co2+ -> cobalt-sirohydrochlorin + H+ [Brindley 2003]
Natural substrates and products in Cereibacter sphaeroides: sirohydrochlorin + Co2+ -> cobaltsirohydrochlorin + H+ (cobalamin biosynthesis, oxygen-independent pathway) [Raux 2000]
Substrates and products in Cereibacter sphaeroides: sirohydrochlorin + Co2+ -> cobaltsirohydrochlorin + H+ [Raux 2000]
Natural substrates and products in Clostridium acetobutylicum / Porphyromonas gingivalis: sirohydrochlorin + Co2+ -> cobaltsirohydrochlorin + H+ (cobalamin biosynthesis) [Raux 2000]
Substrates and products in Clostridium acetobutylicum / Porphyromonas gingivalis: sirohydrochlorin + Co2+ -> cobaltsirohydrochlorin + H+ [Raux 2000]
Substrates and products in Salmonella enterica: sirohydrochlorin + Co2+ -> cobalt-sirohydrochlorin + H+ [Romao 2011]
Cofactors in Salmonella enterica: heme (heme b) [Romao 2011]
Subunits in Salmonella enterica: tetramer [Romao 2011]
Natural substrates and products in Priestia megaterium DSM 509: sirohydrochlorin + Co2+ -> cobalt-sirohydrochlorin + H+ (biosynthesis of vitamin B12) [Leech 2003]
Substrates and products in Priestia megaterium DSM 509: sirohydrochlorin + Co2+ -> cobalt-sirohydrochlorin + H+ [Leech 2003]
Natural substrates and products in Priestia megaterium DSM 319: sirohydrochlorin + Co2+ -> cobalt-sirohydrochlorin + H+ [Moore 2014]

Enzyme: EC 4.99.1.3: sirohydrochlorin cobaltochelatase.
Class: Lyases > Other lyases > Sole sub-subclass for lyases that do not belong in the other subclasses
Synonyms: anaerobic cobalt chelatase, archaeal cobaltochelatase, CbiK, CbiKc, CbiKp, CbiX, CbiX0H, CbiXL, CbiXOH, CbiXS, cobalamin cobalt chelatase, cobalt chelatase, cobaltochelatase, More, sirohydrochlorin cobalt chelatase, sirohydrochlorin cobalt-lyase, sirohydrochlorin cobaltochelatase, sirohydrochlorin-ferrochelatase
BRENDA pathways: heme metabolism; vitamin B12 metabolism
KEGG pathways: Biosynthesis of secondary metabolites; Porphyrin metabolism
MetaCyc pathways: cob(II)yrinate a,c-diamide biosynthesis I (early cobalt insertion); siroheme biosynthesis
Protein in Desulfovibrio vulgaris: cbiKc (Q72CB8), cbiKp (Q72EC8) (cbiKc (Q72CB8): isoform CbiKc; cbiKc (Q72CB8): DVU_1365; cbiKp (Q72EC8): isoform CbiKp; cbiKp (Q72EC8): DVU_0650) [Lobo 2008]; cbiKp (Q72EC8) [Romao 2011, Lobo 2017]
Names used in Desulfovibrio vulgaris: CbiK [Lobo 2008, Romao 2011]; CbiKc [Lobo 2008]; CbiKp [Lobo 2008, Lobo 2017]; cobaltochelatase [Lobo 2008]
Protein in Methanosarcina barkeri: studied in [Brindley 2003]; cbiX (P61816) [Pisarchik 2007]
Names used in Methanosarcina barkeri: archaeal cobaltochelatase [Brindley 2003]; CbiX [Brindley 2003]; CbiXS [Brindley 2003]; cobaltochelatase [Brindley 2003]; sirohydrochlorin cobaltochelatase [Brindley 2003, Pisarchik 2007]; CbiXS (small, single-domain chelatase) [Pisarchik 2007]; sirohydrochlorin cobalt-lyase [Pisarchik 2007]
Protein in Priestia megaterium: studied in [Leech 2002, Raux 2000, Moore 2014]; strain DSM509 [Leech 2003]
Names used in Priestia megaterium: CbiX [Leech 2002, Leech 2003, Moore 2014]; cobalamin cobalt chelatase [Leech 2002]; sirohydrochlorin cobalt chelatase [Leech 2002]; CbiK [Raux 2000]; cobalt chelatase [Raux 2000]; CbiX0H [Leech 2003]; CbiXL [Leech 2003]; cobaltochelatase [Leech 2003, Moore 2014]
Protein in Methanobacter thermoautotrophicum: studied in [Brindley 2003]
Names used in Methanobacter thermoautotrophicum: archaeal cobaltochelatase [Brindley 2003]; CbiX [Brindley 2003]; CbiXS [Brindley 2003]; cobaltochelatase [Brindley 2003]; sirohydrochlorin cobaltochelatase [Brindley 2003]
Protein in Salmonella enterica subsp. enterica serovar Typhimurium: studied in [Schubert 1999, Schubert 2002, Raux 2000, Raux 1997]
Names used in Salmonella enterica subsp. enterica serovar Typhimurium: anaerobic cobalt chelatase [Schubert 1999, Schubert 2002]; CbiK [Schubert 1999, Schubert 2002, Raux 2000, Raux 1997]; cobalt chelatase [Schubert 2002, Raux 2000]
Protein in Archaeoglobus fulgidus: cbiX (O29537) [Yin 2006]; studied in [Romao 2011]
Names used in Archaeoglobus fulgidus: CbiXS [Yin 2006]; sirohydrochlorin cobalt-lyase [Yin 2006]; sirohydrochlorin cobaltochelatase [Yin 2006]; CbiX [Romao 2011]
Protein in Synechocystis sp.: strain PCC6803 [Leech 2003]
Names used in Synechocystis sp.: CbiX [Leech 2003]; CbiXL [Leech 2003]; CbiXOH [Leech 2003]; cobaltochelatase [Leech 2003]
Protein in Paracoccus pantotrophus: studied in [Bali 2014]
Names used in Paracoccus pantotrophus: CbiX [Bali 2014]; cobaltochelatase [Bali 2014]; sirohydrochlorin-ferrochelatase [Bali 2014]
Protein in Brucella melitensis: genes cobN, cobS and cobT encoding the tree subunits [Lundqvist 2009]
Names used in Brucella melitensis: cobaltochelatase [Lundqvist 2009]; the enzyme belongs to the AAA+ superfamily of proteins [Lundqvist 2009]
Protein in Desulfovibrio vulgaris Hildenborough: cbiKc (Q72CB8), cbiKp (Q72EC8) (cbiKc (Q72CB8): isoform CbiKc; cbiKp (Q72EC8): isoform CbiKp) [Lobo 2008]
Protein in Pseudomonas aeruginosa: studied in [Raux 2000]
Names used in Pseudomonas aeruginosa: CbiK [Raux 2000]; cobalt chelatase [Raux 2000]
Protein in Clostridioides difficile: studied in [Raux 2000]
Names used in Clostridioides difficile: CbiK [Raux 2000]; cobalt chelatase [Raux 2000]
Protein in Paracoccus denitrificans: studied in [Bali 2014]
Names used in Paracoccus denitrificans: CbiX [Bali 2014]; cobaltochelatase [Bali 2014]; sirohydrochlorin-ferrochelatase [Bali 2014]
Protein in Methanosarcina barkeri Fusaro / DSM 804: studied in [Brindley 2003]
Protein in Cereibacter sphaeroides: studied in [Raux 2000]
Names used in Cereibacter sphaeroides: CbiK [Raux 2000]; cobalt chelatase [Raux 2000]
Protein in Clostridium acetobutylicum / Porphyromonas gingivalis: studied in [Raux 2000]
Names used in Clostridium acetobutylicum / Porphyromonas gingivalis: CbiK [Raux 2000]; cobalt chelatase [Raux 2000]
Protein in Salmonella enterica: studied in [Romao 2011]
Names used in Salmonella enterica: CbiK [Romao 2011]
Protein in Priestia megaterium DSM 509: strain DSM509 [Leech 2003]
Protein in Priestia megaterium DSM 319: studied in [Moore 2014]
Protein in no activity in Bacillus subtilis / no activity in eukaryota: studied in [Raux 2000]
Protein in Desulfovibrio vulgaris DSM 644: cbiKp (Q72EC8) [Lobo 2017]

References:
[Schubert 1999] Schubert, H.L.; Raux, E.; Wilson, K.S.; Warren, M.J. Common chelatase design in the branched tetrapyrrole pathways of heme and anaerobic cobalamin synthesis (1999), Biochemistry, 38, 10660-10669.
[Brindley 2003] Brindley, A.A.; Raux E.; Leech, H.K.; Schubert, H.L.; Warren, M.J. A story of chelatase evolution: Identification and characterisation of a small 13-15 kDa 'ancestral' cobaltochelatase (CbiXS) in the Archaea (2003), J. Biol. Chem., 278, 22388-22395.
[Schubert 2002] Schubert, H.L.; Raux, E.; Matthews, M.A.; Phillips, J.D.; Wilson, K.S.; Hill, C.P.; Warren, M.J. Structural diversity in metal ion chelation and the structure of uroporphyrinogen III synthase (2002), Biochem. Soc. Trans., 30, 595-600.
[Leech 2002] Leech, H.K.; Raux-Deery, E.; Heathcote, P.; Warren, M.J. Production of cobalamin and sirohaem in Bacillus megaterium: an investigation into the role of the branchpoint chelatases sirohydrochlorin ferrochelatase (SirB) and sirohydrochlorin cobalt chelatase (CbiX) (2002), Biochem. Soc. Trans., 30, 610-613.
[Raux 2000] Raux, E.; Schubert, H.L.; Warren, M.J. Biosynthesis of cobalamin (vitamin B12): a bacterial conundrum (2000), Cell. Mol. Life Sci., 57, 1880-1893.
[Raux 1997] Raux, E.; Thermes, C.; Heathcote, P.; Rambach, A.; Warren, M.J. A role for Salmonella typhimurium cbiK in cobalamin (vitamin B12) and siroheme biosynthesis (1997), J. Bacteriol., 179, 3202-3212.
[Leech 2003] Leech, H.K.; Raux, E.; McLean, K.J.; Munro, A.W.; Robinson, N.J.; Borrelly, G.P.; Malten, M.; Jahn, D.; Rigby, S.E.; Heathcote, P.; Warren, M.J. Characterization of the cobaltochelatase CbiXL: evidence for a 4Fe-4S center housed within an MXCXXC motif (2003), J. Biol. Chem., 278, 41900-41907.
[Yin 2006] Yin, J.; Xu, L.X.; Cherney, M.M.; Raux-Deery, E.; Bindley, A.A.; Savchenko, A.; Walker, J.R.; Cuff, M.E.; Warren, M.J.; James, M.N. Crystal structure of the vitamin B12 biosynthetic cobaltochelatase, CbiXS, from Archaeoglobus fulgidus (2006), J. Struct. Funct. Genomics, 7, 37-50.
[Pisarchik 2007] Pisarchik, A.; Petri, R.; Schmidt-Dannert, C. Probing the structural plasticity of an archaeal primordial cobaltochelatase CbiXS (2007), Protein Eng. Des. Sel., 20, 257-265.
[Lobo 2008] Lobo, S.A.; Brindley, A.A.; Romao, C.V.; Leech, H.K.; Warren, M.J.; Saraiva, L.M. Two distinct roles for two functional cobaltochelatases (CbiK) in Desulfovibrio vulgaris Hildenborough (2008), Biochemistry, 47, 5851-5857.
[Lundqvist 2009] Lundqvist, J.; Elmlund, D.; Heldt, D.; Deery, E.; Soederberg, C.A.; Hansson, M.; Warren, M.; Al-Karadaghi, S. The AAA(+) motor complex of subunits CobS and CobT of cobaltochelatase visualized by single particle electron microscopy (2009), J. Struct. Biol., 167, 227-234.
[Romao 2011] Romao, C.V.; Ladakis, D.; Lobo, S.A.; Carrondo, M.A.; Brindley, A.A.; Deery, E.; Matias, P.M.; Pickersgill, R.W.; Saraiva, L.M.; Warren, M.J. Evolution in a family of chelatases facilitated by the introduction of active site asymmetry and protein oligomerization (2011), Proc. Natl. Acad. Sci. USA, 108, 97-102.
[Bali 2014] Bali, S.; Rollauer, S.; Roversi, P.; Raux-Deery, E.; Lea, S.M.; Warren, M.J.; Ferguson, S.J. Identification and characterization of the missing terminal enzyme for siroheme biosynthesis in alpha-proteobacteria (2014), Mol. Microbiol., 92, 153-163.
[Moore 2014] Moore, S.J.; Mayer, M.J.; Biedendieck, R.; Deery, E.; Warren, M.J. Towards a cell factory for vitamin B12 production in Bacillus megaterium: bypassing of the cobalamin riboswitch control elements (2014), New Biotechnol., 31, 553-561.
[Lobo 2017] Lobo, S.; Videira, M.; Pacheco, I.; Wass, M.; Warren, M.; Teixeira, M.; Matias, P.; Romao, C.; Saraiva, L. Desulfovibrio vulgaris CbiKP cobaltochelatase evolution of a haem binding protein orchestrated by the incorporation of two histidine residues (2017), Environ. Microbiol., 19, 106-118 .